A biosynthetic gene cluster
Organism: Calcarisporium arbuscula (NCBI taxon 240499)
Biosynthetic class: PKS
Locus: WBSA01000012.1, positions 807312-829163. Evidence linking the locus to the compound: Knock-out studies; Enzymatic assays
Annotation: completeness unknown, quality questionable, entry retired (Missing gene annotations).

References: PMID 26340065, doi:10.1021/jacs.5b07816

This cluster makes aurovertin E, aurovertin D, aurovertin M, aurovertin J and 1 more (MIBiG BGC0002200).

Compounds
- aurovertin E: SMILES CC[C@@H]1O[C@@]2(C)[C@@H](O)[C@H](C=CC=CC=CC3=C(C)C(OC)=CC(=O)O3)O[C@]1(C)[C@H]2O; database ids npatlas:NPA013371, chemspider:9352659
- aurovertin D: SMILES COC1=CC(OC(/C=C/C=C/C=C/[C@H]2[C@H](O)[C@@](O[C@@H]3[C@@H](O)C)(C)[C@H](OC(C)=O)[C@@]3(C)O2)=C1C)=O; database ids chemspider:4943343
- aurovertin M: SMILES COC1=CC(OC(/C=C/C=C/C=C/[C@H]2[C@@H]([C@@](C)([C@@H]([C@]3(O2)C)OC(CC)=O)O[C@@H]3CC)O)=C1C)=O
- aurovertin J: SMILES COC1=CC(OC(/C=C/C=C/C=C/[C@H]2[C@H](O)[C@@](O[C@@H]3CC)(C)[C@H](OC(C)=O)[C@@]3(C)O2)=C1)=O
- aurovertin A: SMILES COC1=CC(OC(/C=C/C=C/C=C/[C@H]2[C@H](OC(C)=O)[C@@](O[C@@H]3CC)(C)[C@H](OC(C)=O)[C@@]3(C)O2)=C1C)=O